Compound: Pseudaminic acid
KEGG compound C20082
Also called: 5,7-Bis(acetylamino)-3,5,7,9-tetradeoxy-L-glycero-alpha-L-manno-2-nonulopyranosonic acid; Pse5Ac7Ac

Properties:
Formula: C13H22N2O8
Exact mass: 334.1376
Mol weight: 334.32

Reactions:
2,4-Bis(acetamido)-2,4,6-trideoxy-beta-L-altropyranose + Phosphoenolpyruvate + H2O <=> Pseudaminic acid + Orthophosphate (R09841, EC 2.5.1.97)
Pseudaminic acid + CTP <=> CMP-pseudaminic acid + Diphosphate (R09843, EC 2.7.7.81)

Pathways:
O-Antigen nucleotide sugar biosynthesis (map00541)
Metabolic pathways (map01100)
Biosynthesis of nucleotide sugars (map01250)

Modules:
CMP-Pse5Ac7Ac biosynthesis, UDP-GlcNAc => CMP-Pse5Ac7Ac (M01007)

Cross-references:
PubChem: 135626542
PDB-CCD: 6PZ[PDBj]
